Curated chemical-gene interactions, Comparative Toxicogenomics Database (part 3 of 9)
Organism: Rattus norvegicus

- Eef1akmt1, Eef1akmt4, Eef1b2, Eef1g, Eef2, Eef2kmt, Eefsec, Eepd1, Drc8, Efcab6, Efcab7, Efcc1, Efhc1, Egfr, Egr4, Ehhadh, Ehmt2, Eif1ad, Eif2a, Eif2ak2, Eif2b1, Eif2b2, Eif2b3, Eif2b4, Eif2d, Eif2s2, Eif3d, Eif3e, Eif3f, Eif3g, Eif3k, Eif3l, Eif4ebp1, Eif5a, Ell, Elmod3, Elovl4, Elp5, Emc10, Emc8, Endog, Endov, Engase, Enkd1, Eno3, Enoph1, Enox2, Enthd1, Entpd6, Eomes, Epb41l3, Epb42, Epc1, Epha10, Epha2, Epha7, Ephb6, Epn1, Epor, Eral1, Ercc1, Ercc8, Erfe, Erg, Ergic3, Eri3, Erich1, Erlec1, Ermard, Esrra, Ess2, Ethe1, Etv6, Eva1c, Evc2, Exosc10, Exosc2, Exosc4, Exosc5, Eya2, F10, Fa2h, Faap20, Faap24, Fads3, Faf1, Fah, Fam110b, Fam117a, Siral2, Fam131a, Fam133b, Fam149b1, Fhip1a, Fam167a, Fam171a2, Antkmt, Fam174c, Psme3ip1, Fam20a, Fam20c, Fam217a, Fam222a, Fam229b, Dennd10, Fam53a, Dipk1b, Dipk1c, Sack1b, Sack1f, 4921524L21Rikl2, Fam98c, Fan1, Fancc, Fance, Fancl, Fars2, Farsb, Fastk, Fbf1, Fbl, Fbln1, Fbln5, Fbrsl1, Fbxl15, Fbxl7, Fbxo15, Fbxo16, Fbxo17, Fbxo2, Fbxo31, Fbxo32, Fbxo47, Fbxo6, Fbxo7, Fbxo9, Fbxw17, Fbxw5, Fbxw7, Fbxw9, Fcgr1a, Fcgr2a, Fcgr2b, Fcgr3a, Fcho1, Fchsd1, Fcmr, Fcrla, Fcrlb, Fdps (PMID 33387578)
- Fdx1, Fer1l4, Fez1, Fgf13, Fggy, Fgr, Fhdc1, Fhl2, Fhl3, Fhl4, Fibp, Filip1, Fip1l1, Fis1, Fkbp3, Fkbp4, Flacc1, Flcn, Flot1, Flt4, Flywch1, Fmc1, Fnip2, Fosb, Fosl1, Foxk1, Foxn1, Foxo6, Frat2, Frem3, Frmd5, Frmd8, Frmpd1, Frs3, Fsaf1, Fsip1, Fstl3, Fth1, Ftl1, Fuom, Fxn, Fxyd5, Fyn, Fzr1, Gaa, Gabbr2, Gabrr2, Gadd45b, Gadd45g, Gale, Galnt12, Galnt14, Galnt18, Galnt3, Galnt6, Galntl5, Galt, Gapdh, Gapdhs, Garin1b, Gars1, Gart, Gas2, Gata3, Gatad1, Gatd1, Gatd3a, Gbp4, Gbp5, Gbp7, Gcfc2, Gch1, Gclm, Gcsh, Gde1, Gdf1, Gem, Gemin2, Get3, Get4, Gfpt2, Gfus, Ggct, Ggt1, Ghdc, Ghitm, Gid4, Gins4, Gipc2, Glb1l2, Gli1, Glis1, Glmp, Glo1, Glrx2, Glrx3, Glt8d2, Gltp, Gltpd2, Glyctk, Gmeb1, Gmfg, Gmnc, Gmppa, Gna14, Gna15, Gnb1l, Gnb2, Gnb5, Gne, Gnl2, Gnl3, Gnpda1, Gnptg, Golga1, Golga5, Golm1, Gorab, Gorasp1, Gosr2, Gpaa1, Gpank1, Gpatch11, Gpatch2, Gpatch3, Gpr108, Gpr137, Gpr174, Gpr180, Gpr19, Gprc5d, Gps2, Gpsm1, Gpsm3, Gpx1, Gpx4, Gramd1a, Gramd2a, Grap, Tamalin, Grb7, Greb1, Grhpr, Gria3, Grin2d, Grm2, Grm4, Gsc, Gse1, Gsg1 (PMID 33387578)
- Gstcd, Gstm4, Gsto1, Gtf2f2, Gtf2h2, Gtf2h3, Gtf2h4, Gtf3a, Gtpbp10, Gtpbp3, Gtpbp6, Gtpbp8, Gtse1, Guca1b, Guf1, Guk1, Gyg1, H2ac18, H3c1, H3c10, H3c13, H4c14, H4C16, Hagh, Hal, Hapln3, Hars2, Has1, Haus1, Haus2, Haus4, Hcar2, Hcfc1r1, Hcn2, Hcn3, Hdac10, Hddc3, Hdhd2, Hemgn, Hemk1, Hepacam, Herpud1, Hes6, Hes7, Hexa, Hexb, Hexim2, Hgd, Hgh1, Hgs, Hic1, Hid1, Hikeshi, Hint1, Hint2, Hint3, Hip1r, Hist1h2af, Hist1h2ah, Hist1h2ao, Hist1h3b, Hist1h4a, Hist2h2aa2, Hist2h4a, Hivep2, Hivep3, Hlf, Hmbs, Hmg20b, Hmga1, Hmgcl, Homer3, Hook2, Hpcal1, Hps4, Hpx, Hras, Hrob, Hs1bp3, Hs3st3a1, Hs3st3b1, Hs3st5, Hs3st6, Hscb, Hsd17b1, Hsd17b11, Hsd17b7, Hsd17b8, Hsdl2, Hsf1, Hsf2bp, Hsf4, Hsp90aa1, Hsp90ab1, Hspa1a, Hspa1b, Hspa1l, Hspa4l, Hspb1, Hspb6, Hspb8, Hspbp1, Hspd1, Htatip2, Htra1, Htra2, Hyi, Iars1, Ica1, Icam4, Ice2, Cilk1, Idh3b, Ifit3, Ifrd2, Ift20, Ift22, Ift25, Ift27, Ift52, Ift88, Igf2bp1, Ighmbp2, Igsf23, Ikbkb, Il10rb, Il15, Il17b, Il17f, Il18bp, Il19, Il4i1, Il4r, Il6, Il6r, Il7, Il9r, Hacl2, Imp4, Impdh1, Impdh2, Inafm1, Inava, Inip, Ino80b, Inpp5d, Ints11, Ints12, Ints4, Intu (PMID 33387578)
- Invs, Ipo13, Iqcc, Drc9, Iqch, Irak1bp1, Irak2, Irak3, Irf1, Irf2, Irf2bp2, Irf5, Irgc, Iscu, Islr2, Isoc2b, Isy1, Itfg2, Itga11, Itga2b, Itga9, Itgae, Itgb4, Itgb6, Itgb7, Itk, Itpk1, Itpka, Jade1, Jade2, Jag2, Jam3, Jdp2, Jkamp, Jmjd7, Josd2, Junb, Jund, Kank3, Kars1, Kat8, Katna1, Katnal1, Katnb1, Kazn, Kbtbd6, Kbtbd8, Kcnab2, Kcnb1, Kcng4, Kcnip3, Kcnj4, Kcnk1, Kcnk5, Kcnn1, Kcnn3, Kcnt1, Kcnt2, Kctd1, Kctd13, Kctd19, Kctd6, Khk, Kiaa1328, Kics2, Kif21b, Kif26a, Kif26b, Kif6, Kif9, Kifc3, Kiz, Klc4, Klf10, Klf15, Klhl26, Klhl28, Klhl32, Klhl35, Klk6, Krt80, Krt88, Krtcap2, Ksr1, Kxd1, L3hypdh, Lactb2, Lama1, Lama3, Lamc2, Lamp1, Lancl1, Lap3, Lat2, Lax1, Layn, Lbx1, Lca5, Lca5l, Lck, Lcmt2, Lcn3, Lcp1, Ldhd, Ldlr, Lekr1, Lemd2, Letmd1, Lhpp, Lhx6, Lias, Lif, Lims2, Lin37, Lipg, Lipt1, Lipt2, Llgl2, Lman2, Lmf1, Lmf2, Lmntd2, Lmo1, Lmo4, Lmx1b, Lpcat4, Lpxn, Lrch1, Lrig3, Lrp11, Lrp8, Lrpap1, Lrrc20, Lrrc23, Lrrc28, Lrrc46, Lrrc49, Lrrc51, Lrrc63, Lrrc73, Lrrc75a, Lrrc8d, Lrrfip2, Lrriq3, Lrsam1, Lrwd1, Ltbr, Ltk, Luc7l1, Lxn (PMID 33387578)
- Lyl1, Lynx1, Lypd6b, Lyplal1, Lyrm1, Lyrm7, Lyrm9, Lzts2, M1ap, Mab21l3, Macrod1, Mad1l1, Mad2l2, Mafb, Mag, Maip1, Mak16, Maml2, Man1a1, Man2c1, Manbal, Manf, Map1lc3a, Map2k2, Map2k3, Map3k10, Map3k13, Map3k14, Map3k2, Map7, Marchf3, Mars1, Mat1a, Mcat, Mccc1, Mcf2, Mcm10, Mcm5, Mcm8, Mcoln1, Mcph1, Mcrip1, Mcrip2, Mcub, Mdga1, Mdm2, Mdm4, Mea1, Mecr, Med25, Med26, Med27, Med29, Med30, Mef2b, Men1, Mertk, Metrn, Mettl15, Mettl16, Mettl17, Mettl22, Mettl23, Mettl25b, Mettl26, Mettl27, Mettl2a, Mettl3, Mettl5, Mfap5, Slc75a1, Mfsd11, Slc68a1, MFSD14A, Mfsd2a, Slc33a2, Slc60a1, Mgme1, Mgmt, Mia, Mia2, Mib2, Micall2, Micos13, Mid1, Mideas, Mien1, Mill1, Mindy4, Mip, Mipep, Mipol1, Mitf, Mknk1, Mkrn2, Mlf2, Mlh1, Mmaa, Mmab, Mmachc, Mme, Mmp15, Mmp2, Mnd1, Mnda, Mob2, Mocs1, Mogat1, Mok, Mon1a, Morn1, Morn5, Mpg, Mphosph9, Mpi, Mpp3, Mpp7, Mpst, Mpv17l2, Mreg, Mri1, Mrm1, Mrnip, Mroh6, Mroh8, Mrpl1, Mrpl10, Mrpl13, Mrpl14, Mrpl15, Mrpl2, Mrpl21, Mrpl22, Mrpl23, Mrpl28, Mrpl3, Mrpl30, Mrpl38, Mrpl4, Mrpl45, Mrpl47, Mrpl48, Mrpl54, Mrpl55, Mrpl58, Mrps10, Mrps15, Mrps16, Mrps18a, Mrps18b, Mrps2 (PMID 33387578)
- Mrps22, Mrps23, Mrps24, Mrps26, Mrps27, Mrps31, Mrps35, Mrps5, Mrrf, Mrto4, Msantd3, Msantd5, Msh5, Msln, Msn, Msra, Msto1, Mt1a, Mta1, Mtbp, Mtcp1, Mterf3, Mtfmt, Mtg1, Mthfd1, Mthfd2, Mthfd2l, Mthfr, Mthfsd, Mtmr10, Mtpap, Mtrf1, Mtrf1l, Mtx1, Muc13, Mus81, Mutyh, Mvd, Mvk, Mxd3, Mxra8, Mybl1, Mybl2, Mybpc2, Myc, Mydgf, Myg1, Myh7b, Myl6l2, Mylk3, Myo16, Myoz3, Myrip, N4bp3, Hemk2, Naa16, Naalad2, Nabp2, Naca, Nadsyn1, Naf1, Nagk, Naglt1, Naglu, Nagpa, Naif1, Napa, Napb, Naprt, Nars2, Nat1, Nat9, Nav2, Naxd, Nbn, Ncald, Ncam2, Ncf2, Nckap5, Nckipsd, Ndor1, Ndrg3, Ndst3, Ndufa10l1, Ndufa11, Ndufa6, Ndufa7, Ndufab1, Ndufaf3, Ndufaf5, Ndufaf6, Ndufb10, Ndufb11, Ndufb5, Ndufb6, Ndufs3, Ndufs8, Ndufv1, Ndufv2, Ndufv3, Neb, Nebl, Nectin1, Nectin4, Neil2, Neil3, Nek11, Nek3, Nelfa, Nelfe, Nell2, Rmp64, Neurl2, Nexmif, Nfatc1, Nfatc2, Nfil3, Nfkb1, Nfkb2, Nfkbia, Nfkbib, Nfkbid, Nfkbie, Nfkbil1, Nfs1, Nfu1, Ngdn, Nhej1, Nicol1, Ninj1, Ninj2, Nipal1, Nipal4, Nipsnap1, Nit1, Nit2, Nkain4, Nkiras2, Nkpd1, Nkx2-4, Nle1, Nlrp3, Nlrp6, Nmd3, Nme2, Nme4, Nme5, Nme6, Nmi, Nmnat1 (PMID 33387578)
- Nmral1, Nmt1, Nob1, Noc4l, Noct, Nod2, Nodal, Nol12, Nol3, Nol8, Nomo1, Nop14, Nop53, Nop9, Nos3, Nosip, Notch1, Npc1l1, Npc2, Npepl1, Npffr1, Nphp4, Npm3, Nprl2, Nprl3, Npw, Nr1d1, Nr1d2, Nr1h2, Nr2c1, Nr4a1, Nr4a3, Nr5a2, Nrg2, Nrip3, Nrxn2, Nsg2, Nsmce1, Nsun5, Nsun6, Nt5c2, Nt5c3b, Nt5dc1, Nt5dc2, Nt5m, Nthl1, Ntn1, Ntng2, Ntpcr, Nub1, Nubp1, Nubp2, Nucb1, Nucb2, Nudt13, Nudt14, Nudt21, Nudt22, Nudt5, Nudt6, Nudt8, Nudt9, Nufip1, Nuggc, Nup35, Nup42, Nup43, Nup54, Nup85, Nup93, Nupr2, Nxnl1, Oacyl, Oard1, Oas1a, Oas1b, Oas1f, Oas1i, Oas1k, Ocel1, Ociad1, Odad4, Odc1, Ogfod1, Ogfod2, Olfm1, Oma1, Optn, Or2b11, Orai1, Orc2, Orc3, Orc4, Orc5, Osbp2, Osbpl6, Osbpl7, Osbpl9, Oscp1, Oser1, Osgep, Osgin1, Osr1, Otor, Otulinl, Oxa1l, Oxnad1, P2rx4, P2rx5, P2ry6, P4ha3, Pabir2, Pacrgl, Pacsin2, Padi2, Padi4, Pah, Pak1ip1, Palm3, Pam16, Panx1, Paox, Pappa, Paqr3, Pard6a, Parl, Parp12, Parp6, Parp8, Pax1, Pax3, Pax9, Pbx4, Pc, Pcbd2, Pcbp2, Pcbp3, Pcdh17, Pcid2, Pcmt1, Pcnx2, Pcolce, Pcsk1n, Pdcd2, Pdcd2l, Pde10a, Pde4b, Pde4d, Pde6d, Pde7b (PMID 33387578)
- Pdhx, Pdia5, Pdlim1, Pdlim2, Pdlim3, Pdlim4, Pdlim7, Pdrg1, Pdss1, Pdx1, Pdxk, Pdxkl1, Pef1, Pelp1, Pex10, Pex11b, Pex11g, Pex12, Pex14, Pex16, Pex26, Pex3, Pex7, Pfdn1, Pfkfb3, Pfkfb4, Pgap2, Pgap6, Pgls, Pglyrp2, Pgs1, Phb2, Pheta1, Phf21b, Phkg2, Phlda2, Phlda3, Phospho1, Phospho2, Phyhip, Phyhipl, Pias3, Pias4, Pick1, Pid1, Pidd1, Piezo2, Pigf, Pigp, Pigx, Pih1d1, Pih1d2, Pik3ap1, Pik3r5, Pim1, Pim3, Pinlyp, Pinx1, Pip4k2c, Pip4p1, Pip5k1b, Pip5kl1, Pipox, Pithd1, Pitx2, Piwil1, Pkia, Pkm, Pkmyt1, Pknox2, Pkp1, Pkp3, Pla2g12b, Pla2g2e, Pla2g4b, Pla2g4f, Pla2g6, Plac9, Plaur, Plcd3, Plcd4, Plch1, Plcl1, Pld1, Plekha2, Plekhh1, Plekhh3, Plekhm2, Plekhs1, Plg, Plk2, Plk3, Plk5, Plod3, Plp2, Plpbp, Plppr2, Plppr5, Pltp, Pmel, Pmf1, Pmpca, Pmpcb, Pms1, Pmvk, Pnkp, Pnma8a, Pnpla4, Pnpla6, Pnpo, Poc5, Pofut2, Pold1, Pold2, Pold3, Polg2, Polh, Poli, Poll, Polr1e, Polr2h, Polr2i, Polr2j, Polr3h, Polrmt, Pomt1, Pop5, Pot1, Pot1b, Pou2af1, Pou2af3, Pou2f1, Pou2f3, Ppard, Ppcdc, Ppdpf, Ppef1, Ppfia4, Ppib, Ppic, Ppil2, Ppil6, Ppl, Ppm1d, Ppox, Ppp1r13l, Ppp1r14a, Ppp1r14b, Ppp1r15a, Ppp1r16b (PMID 33387578)
- Ppp1r27, Ppp1r35, Ppp1r36, Ppp1r3b, Ppp1r3c, Ppp2r2a, Ppp2r2d, Ppp3cc, Ppp5c, Pqbp1, Slc66a1, Pradc1, Prag1, Prdm9, Prdx3, Prdx4, Prdx5, Preb, Prelid1, Prepl, Prickle3, Prim2, Primpol, Prkab1, Prkag3, Prkce, Prkcsh, Prkd2, Prkrip1, Prmt1, Prmt3, Prmt5, Prmt7, Prnd, Prokr2, Proser2, Proser3, Prpf19, Prr7, Prrt4, Prss22, Prss36, Prss56, Prune1, Prxl2a, Prxl2b, Psd, Psd2, Psma8, Psmb11, Psmb5, Psmb6, Psmb7, Psmc3, Psmc3ip, Psmd4, Psmd8, Psmd9, Psmf1, Psmg3, Psmg4, Psph, Pstk, Ptcd1, Ptcd2, Pter, Ptges, Ptges2, Ptk2, Ptk6, Ptp4a1, Ptpdc1, Ptpmt1, Ptpn14, Ptpn6, Ptpn7, Ptpre, Ptprn, Ptrh1, Pts, Puf60, Pus7l, Pusl1, Pxdc1, Pxk, Pycr1, Pyroxd2, Pzp2, Qrich2, Qrsl1, Qtrt1, R3hdm2, Rab15, Rab20, Rab24, Rab27b, Rab36, Rab3a, Rab3b, Rab3il1, Rab40c, Rabac1, Rabep2, Rabepk, Rabggtb, Rabl2, Rad1, Rad23a, Rad51c, Rad51d, Rad52, Rad54b, Rad9a, Rad9b, Radil, Radx, Rae1, Rai14, Raly, Rapgef2, Rapgef4, Rarg, Rars1, Rars2, Rasa3, Rasal1, Rasal3, Rasd2, Rasgef1b, Rasip1, Rassf1, Rassf7, Rax, Rbak, Rbck1, Rbks, Rbm11, Rbm15, Rbm18, Rbm19, Rbm22, Rbm38, Rbm42, Rbm47, Rbms3, Rbp2, Rcan1, Rcan2, Rccd1, Rce1 (PMID 33387578)
- Rchy1, Rcl1, Rcor3, Rdh13, Rdm1, Recql4, Reep1, Reep2, Reep6, Relb, Rell2, Relt, Rem1, Ren, Rer1, Rex1bd, Rexo2, Rfc2, Rfc3, Rfc4, Rfc5, Rflna, Rfng, Rft1, Rftn1, Rfx1, Rfx2, Rfx3, Rfxank, Rgl3, Rgs14, Rgs19, Rgs3, Rgs9, Rhbdd2, Rhbdd3, Rhbdf1, Rhobtb2, Rhod, Rhoj, Rhot2, Rhpn1, Ribc1, Rilp, Rin1, Ring1, Riok1, Riok3, Ripk3, Ripor2, Ripor3, Rita1, Rlig1, Rmc1, Rmdn1, Rmdn3, Rmnd5b, Rnase10, Rnaseh2a, Rnaseh2b, Rnaset2, Rnf121, Rnf123, Rnf126, Rnf150, Rnf151, Rnf157, Rnf166, Rnf169, Rnf183, Rnf225, Rnf32, Rnf39, Rnh1, Rnls, Rogdi, Ropn1l, Rpa2, Rpap1, Rpap2, Rpf2, Rpl10a, Rpl10a-ps1, Rpl11, Rpl12, Rpl13, Rpl13a, Rpl14, Rpl15, Rpl15l1, Rpl17, Rpl17-ps16, Rpl18, Rpl18a, Rpl19, Rpl23a, Rpl23al4, Rpl24, Rpl26, Rpl27, Rpl27a, Rpl28, Rpl3, Rpl30, Rpl31, Rpl31l15, Rpl32, Rpl34, Rpl35, Rpl35a, Rpl36, Rpl36a, Rpl36al1, Rpl36al-ps2, Rpl37, Rpl37a, Rpl39, Rpl4, Rpl41, Rpl6, Rpl6-ps1, Rpl7, Rpl7a, Rpl8, Rpl9, Rplp0, Rplp1, Rplp2, Rpn2, Rpp30, Rpp40, Rps10, Rps10l1, Rps11, Rps12, Rps14, Rps15, Rps15a, Rps16, Rps17, Rps17l3, Rps18l1, Rps19, Rps2, Rps20, Rps23, Rps24, Rps25, Rps27, Rps27a (PMID 33387578)
- Rps28, Rps29, Rps3, Rps3a, Rps5, Rps6, Rps6ka2, Rps6ka4, Rps7, Rpsa, Rpusd1, Rpusd3, Rragd, Rras, Rrp36, Rrp9, Rsph3, Rsrc2, RT1-A, RT1-A1, RT1-A2, RT1-A3, RT1-CE1, RT1-CE10, RT1-CE12, RT1-CE15, RT1-CE16, RT1-CE3, RT1-CE4, RT1-CE5, RT1-CE7, RT1-Db1, RT1-DMa, RT1-O1, RT1-T24-3, Rtcb, Rtkn, Rtn2, Rtraf, Rufy1, Runx1, Runx1t1, Rusf1, Ruvbl2, Rwdd2a, Rwdd3, Rxrb, Rxylt1, Sac3d1, Samd12, Samd4a, Samm50, Sap130, Sap18-ps1, Saraf, Sars1, Sars2, Sart1, Sash1, Saxo2, Saxo4, Sbno2, Scamp3, Scamp4, Scarf2, Scd4, Scel, Sclt1, Scly, Scn2a, Scn5a, Scn8a, Scnm1, Scnn1a, Sco1, Scyl3, Sdad1, Sdcbp2, Sdccag8, Sdf2l1, Sec14l5, Sele, Sema7a, Septin4, Septin5, Serac1, Serf2, Sergef, Serhl2, Serp2, Serpina11, Serpinb2, Serpinf2, Serpinh1, Sesn2, Set, Setd6, Sez6, Sfrp5, Sfxn4, Sgcg, Sgf29, Sgsm3, Sh2d4b, Sh2d5, Sh3bp1, Sh3bp2, Sh3rf2, Sh3rf3, Sh3yl1, Shb, Shbg, Shc4, Shfl, Shisa2, Shisa4, Shmt1, Shmt2, Shpk, Shq1, Siah2, Siglecg, Sik1, Sik3, Sil1, Sipa1l2, Sirt2, Sirt3, Sirt4, Sirt5, Sirt6, Sirt7, Siva1, Skor1, Sla2, Slc10a7, Slc12a4, Slc12a8, Slc13a3, Slc13a4, Slc15a4, Slc16a10, Slc16a11, Slc16a14, Slc16a5, Slc18a1, Slc18b1, Slc19a2, Slc1a1, Slc1a5 (PMID 33387578)
- Slc22a5, Slc25a1, Slc25a10, Slc25a11, Slc25a12, Slc25a20, Slc25a22, Slc25a32, Slc25a33, Slc25a34, Slc25a38, Slc25a39, Slc26a6, Slc26a7, Slc27a4, Slc29a1, Slc2a13, Slc2a6, Slc2a8, Slc2a9, Slc35b1, Slc35c2, Slc35f2, Slc36a1, Slc37a1, Slc37a4, Slc38a3, Slc38a4, Slc38a9, Slc39a3, Slc41a3, Slc44a3, Slc44a4, Slc45a1, Slc47a2, Slc49a3, Slc4a11, Slc4a2, Slc50a1, Slc51b, Slc52a2, Slc6a15, Slc6a9, Slc7a11, Slc7a7, Slc7a8, Slc7a9, Slc8a3, Slc9a9, Slc9b2, Slpi, Slu7, Slx1b, Slx4ip, Smad1, Smad6, Smad7, Smagp, Smarcd3, Smco2, Smg9, Smim14, Smim19, Smox, Smpd2, Smyd2, Smyd4, Smyd5, Snap47, Snap91, Snapc2, Sncaip, Sncb, Snf8, Snph, Snrnp25, Snrpd2, Snrpg, Sntb2, Snx15, Snx16, Snx20, Snx24, Snx8, Sorbs3, Sord, Sox13, Sox17, Sox5, Sox6, Sox8, Spag1, Spag4, Spag6, Spata6, Spata7, Spc24, Spdef, Spdya, Spg21, Spg7, Spi1, Spib, Spice1, Spidr, Spink4, Spire2, Spry1, Spta1, Sptlc1, Sqor, Sqstm1, Src, Srcin1, Srd5a1, Srebf1, Srfbp1, Srm, Srr, Srrd, Srrm3, Ssh1, Ssmem1, Ssna1, Ssr2, Ssu72, St3gal4, St7l, Stab2, Stac2, Stambpl1, Stard13, Stard3, Stc2, Stoml1, Stoml2, Stox2, Stpg1, Strada, Stradb, Strap, Stub1, Stx11, Stx1a, Stx5, Stx8, Styxl2, Sugt1, Sult2b1, Sumf2 (PMID 33387578)
- Sun2, Supt3h, Surf2, Svop, Syk, Sympk, Syn2, Syn3, Syngr1, Synpo2, Synpo2l, Sypl2, Sys1, Syt1, Syt12, Syt13, Syt5, Sytl1, Sytl2, Tab1, Taco1, Tada3, Taf10, Taf12, Taf1c, Taf4b, Taf6, Taf6l, Tamm41, Tango6, Tap1, Tap2, Tars1, Tasp1, Tatdn1, Tbc1d10a, Tbc1d19, Tbc1d2, Tbc1d30, Tbc1d31, Tbc1d32, Tbc1d7, Tbcb, Tbce, Tbcel, Tbkbp1, Tbx4, Tbxas1, Tcaim, Tcea2, Tcf25, Tcf4, Tchp, Tcim, Tcirg1, Tctn3, Tdp1, Tdrd12, Tdrd3, Tead3, Tec, Tecr, Tecrl2, Tedc1, Tedc2, Tefm, Tekt1, Telo2, Tent5a, Tent5c, Tent5d, Tex10, Tex26, Tex264, Tex38, Tfap4, Tfcp2, Tfe3, Tfeb, Tfip11, Tgfa, Tgfb1i1, Tgif2, Tgm7, Thap3, Thap7, Thbs2, Them4, Themis2, Thg1l, Thnsl2, Thoc5, Thoc6, Timm10b, Timm13, Timm17b, Timm22, Timm50, Timmdc1, Tinagl1, Tinf2, Tiprl, Tjp3, Tkt, Tlcd1, Tlcd2, Tlk2, Tlr2, Tm4sf19, Tm7sf2, Tma16, Tmc2, Tmcc2, Tmco4, Tmco5b, Tmco6, Tmed1, Tmed4, Tmem107, Tmem116, Tmem120a, Tmem120b, Tmem134, Tmem141, Tmem143, Tmem144, Tmem147, Tmem150c, Tmem160, Tmem161a, Tmem17, Tmem178b, Tmem179b, Tmem183a, Tmem184a, Tmem198, Tmem204, Tmem205, Pacc1, Tmem219, Tmem220, Tmem234, Tmem237, Tmem243, Tmem248, Tmem255b, Tmem259, Tmem39a, Tmem39b, Tmem63a (PMID 33387578)
- Tmem63b, Tmem71, Tmem87a, Tmem9, Tmem95, Tmem98, Tmod2, Tmprss9, Tmtc1, Tmx2, Tnfaip2, Tnfaip3, Tnfaip6, Tnfrsf18, Tnfrsf19, Tnfrsf26, Tnfrsf9, Tnfsf15, Tnfsf18, Tnk2, Tnnc1, Tns4, Togaram2, Tom1, Tomm40, Tomm6, Top1mt, Top3b, Tor2a, Tox, Tp53i3, Tp53inp1, Tp73, Tpcn2, Tpgs1, Tpk1, Tpmt, Tprg1l, Tpst1, Tpst2, Tpt1, Trabd, Traf3ip2, Traf4, Trafd1, Traip, Trappc14, Trappc2l, Trappc2ll1, Trim16, Trim2, Trim29, Trim43a, Trim47, Trim63, Trim65, Trim7, Trim71, Trim72, Trim9, Trip4, Trip6, Triqk, Trit1, Trmo, Trmt1, Trmt10b, Trmt112, Trmt1l, Trmt2a, Trmt44, Trmt6, Trmt61a, Trmt9b, Trmu, Trpc3, Trpm1, Trpm2, Trpm3, Trpt1, Trpv1, Trpv2, Trub1, Tsacc, Tsc22d2, Tsen54, Tsg101, Tsks, Tsnaxip1, Tspan15, Tsr3, Tssk6, Ttbk1, Ttc1, Ttc13, Ttc21a, Ttc27, Ttc33, Ttc38, Ttc39b, Ttll6, Ttpa, Tuba8, Tubb3, Tube1, Tubg1, Tubgcp2, Tubgcp4, Tulp3, Twf2, Twist2, Twnk, Txndc12, Txndc15, Txndc16, Txnrd2, Tyw1, Tyw5, U2af1, U2af1l4, Uba5, Uba52, Ubac1, Ubac2, Ubb, Ube2g2, Ube2m, Ube3d, Ubl7, Ubqln1, Ubtd1, Ubxn8, Uchl3, Uchl5, Uck2, Uckl1, Ufd1, Ulk3, Unc119, Unc13a, Unc13b, Unc45a, Unc93b1, Unk, Upf3a, Upk1a, Upk3bl1, Upp1, Uqcc1, Uqcc2 (PMID 33387578)
- Uqcrc1, Uqcrq, Urgcp, Uros, Usb1, Usp18, Usp2, Usp20, Usp3, Usp36, Usp39, Usp53, Uspl1, Ust, Utp4, Uvssa, Vac14, Vav1, Vbp1, Veph1, Vgll2, Vipas39, Vkorc1, Vldlr, Vnn3, Vps11, Vps28, Vps4a, Vps53, Vps72, Vrk1, Vrk2, Vsig10l, Vsir, Vta1, Vti1a, Vwa5al1, Wars1, Wars2, Washc3, Wdr12, Wdr18, Wdr25, Wdr31, Wdr4, Wdr41, Wdr5, Wdr54, Wdr70, Wdr74, Wdr75, Wdr81, Wdr91, Wfdc1, Wfdc18, Whamm, Wif1, Wipi2, Ccn5, Wnt7b, Wrap53, Wrap73, Wwp2, Xab2, Xbp1, Xirp1, Xpa, Xpnpep3, Xpo1, Xrcc4, Xrcc6, Xrra1, Yars1, Ybx1, Ybx1-ps20, Ybx3, Ydjc, Yif1a, Yif1b, Yipf1, Yju2b, Chchd2l2, Zbtb17, Zbtb24, Zbtb48, Zbtb8b, Zc3h12a, Zc3h6, Zc3h8, Zc3hc1, Zcchc4, Zdhhc1, Zdhhc14, Zfand2a, Zfand2b, Zfand4, Zfat, Zfp112, Zfp213, Zfp219, Zfp248, Zfp277, Zfp28, Zfp280b, Zfp280c, Zfp286a, Zfp287, Zfp296, Zfp3, Zfp316, Zfp335, Zfp346, Zfp354a, Zfp358, Zfp385a, Zfp394, Zfp398, Zfp410, Zfp414, Zfp426, Zfp438, Zfp444, Zfp473, Zfp483, Zfp496, Zfp511, Zfp521, Zfp523, Zfp541, Zfp580, Zfp598, Zfp639, Zfp64, Zfp647, Zfp653, Zfp688, Zfp709, Zfp746, Zfp771, Zfp772, Zfp787, Zfp819, Zfp879, Zfp90, Zfp93, Zfr2, Zfyve19, Zfyve27, Zhx2, Zkscan1 (PMID 33387578)
- Zkscan7, Zmat5, Zmynd15, Znf846, Zng1a, Znrf1, Zp3, Zscan20, Zscan25, Zswim7 (PMID 33387578)
- Aak1, Abca1, Abca8a, Abcg1, Abhd16a, Abitram, Ablim2, Abr, Abtb1, Acap2, Acer2, Ache, Acrbp, Acsm4, Acss3, Actl6b, Actr2, Acvrl1, Acy3, Adam11, Adam15, Adam23, Adam33, Adamts1, Adamts18, Adamtsl5, Adarb1, Adgb, Adgre4, Adgrg2, Adgrg3, Adgrg5, Adgrl4, Adora2a, Adra2b, Agfg1, Agpat5, Aicda, Ajap1, Ajm1, Akap17b, Aldh1a1, Aldh1a7, Aldh3b1, Aldoc, Alkal2, Alox15, Ambp, Ank3, Ankdd1a, Ankrd16, Ankrd17, Anks4b, Antkmt, Antxr2, Ap3b2, Ap5s1, Apba1, Apbb1, Apcs, Aplp1, Apmap, Arhgap30, Arhgap45, Arhgap8, Arhgef12, Arhgef6, Arid2, Armcx3, Armcx6, Armh3, Arsg, Art4, Art5, Artn, Asap1, Asb4, Ascl1, Asic4, Astl, Asxl2, Atp6v1b1, Atp6v1c2, Atp7a, Atrn, Atxn2, Avil, Avl9, Axl, B3gat1, B3gnt2, Bbs10, Bcap31, Bcl11b, Bdkrb2, Bdp1, Best1, Birc7, Blnk, Bmf, Bmp10, Bmp3, Bmpr2, Bpifb2, Bptf, Brwd3, Bsn, Bsx, Btbd17, Btbd6, Btbd7, Btnl10, C10h17orf58, C10h5orf15, C11h21orf91, C11h3orf70, C15h14orf93, C17h5orf24, C1qa, C4a, C5, C5ar1, C5h1orf50, C9, Cacng5, Cadm3, Cadps, Calca, Caly, Camk1g, Camk2a, Camk2b, Camta1, Carhsp1, Carns1, Catsperg, Cbl, Cbx7, Ccdc117, Drc12, Ccdc154, Ccdc17, Ccdc187, Ccdc40, Ccdc43, Ccdc50, Ccdc62, Ccdc74a, Ccndbp1, Ccnq (PMID 32109520)
- Ccpg1, Ccsap, Ccser2, Cd163, Cd164, Cd28, Cd300lf, Cd33, Cd4, Cd48, Cd55, Cd7, Thy1, Cd82, Cd86, Cd93, Cdc27, Cdh26, Cdh5, Cdhr1, Cdhr2, Cebpg, Celf5, Cep57, Cep85l, Ces2h, Cfap144, Cgref1, Chd1, Chi3l1, Chordc1, Chrm4, Chrm5, Chrna10, Chrna9, Chrnb2, Chrnb4, Chst12, Ciita, Ckmt1, Clasp1, Clba1, Clcnkb, Cldn10, Cldn23, Cldn6, Cldn9, Clic6, Clk1, Clk4, Cln3, Clnk, Clrn1, Cmtm4, Cmtr2, Cnga1, Cngb3, Cnot4, Cnppd1, Cnpy4, Cnr1, Cntnap2, Col11a2, Col17a1, Col22a1, Col28a1, Col2a1, Col5a3, Col6a5, Colec10, Colec11, Coq8a, Corin, Coro2a, Cox19, Cpa3, Cpd, Cplx3, Cpm, Cpne3, Cpne5, Cpne7, Cpxm2, Cr1l, Creb3l4, Crebl2, Crebrf, Crip1, Crlf1, Crlf2, Crmp1, Crtc1, Cryba1, Cryba2, Crybg3, Crym, Csf1r, Csf2rb, Csnk1e, Csnk2a1, Cst9l, Ctdsp2, Ctsf, Ctsz, Ctxn1, Cxxc4, Cyb5d1, Cyb5r1, Cybb, Cybc1, Cyp2j4, Cyp2t1, Cyp4b1, Cyp4f5, Cyp7a1, Dapp1, Dbndd1, Dctn3, Ddx41, Dedd2, Dennd5b, Derl3, Dhrs7l1, Dhx40, Dipk1c, Dkk3, Dlk1, Dll3, Dmgdh, Dmrt3, Dmrta1, Dmrta2, Dmxl1, Dmxl2, Dnaaf10, Dnah11, Dnah6, Dnah9, Dnajb4, Dnajc28, Dnajc3, Dnal1, Dnali1, Dnlz, Dnm1, Dnttip2, Dock10, Dorip1, Drc1, Dtwd1, Dusp2 (PMID 32109520)
- Dusp26, Dusp4, Dusp8, Dync1h1, Dynlrb2, Eaf1, Echdc1, Ecm1, Ednra, Eeig1, Efnb3, Efs, Egfl7, Ei24, Eif2ak3, Elapor2, Elf1, Elf3, Elmo3, Elovl3, Emb, Emc9, Emcn, Eml2, Eml5, Emsy, Enho, Enpp4, Entpd1, Entpd3, Entrep1, Entrep3, Epb41, Epb41l5, Ephx2, Epm2aip1, Eprs1, Eps15, Epyc, Erbb3, Erich5, Esco1, Esf1, Etv4, Evi2a, Evi2b, Exd2, Exoc2, Exoc3l2, Exosc3, Ezh1, F11r, F2rl2, F5, Fabp3, Fads6, Fam161b, Fam171b, Fam178b, Fam220a, Fam227a, Fam227b, Fam241b, Fam53c, Fank1, Fat4, Fau, Fbp2, Fbxl13, Fbxl6, Fcgbp, Fcna, Fem1b, Fem1c, Fetub, Fezf2, Fgd4, Fgd6, Fgf23, Fgfr3, Fgl1, Fhad1, Fhip2a, Ficd, Filip1l, Fkbp7, Fli1, Flrt3, Fmnl2, Fmo5, Fnbp1l, Fndc7, Foxo3, Fpgt, Ftcd, Fut7, Fuz, Fxyd1, Fxyd3, Fxyd6, Fzd9, G3bp2, Gabarapl1, Gabre, Gal, Galm, Gas2l1, Gcc2, Gcnt1, Gdf10, Gdf11, Gfy, Ggnbp1, Gimap6, Gimap9, Gipr, Gmip, Gmpr, Gnat2, Gng3, Gng8, Gnpda2, Gns, Golph3l, Gpha2, Gpr141, Gpr150, Gpr162, Gpr179, Ackr5, Gpx6, Grhl3, Grina, Grk3, Gstp1, Gstz1, Gtf2a1, Gtf2e1, Gucy1b1, Gulo, Hamp, Havcr2, Hcn4, Hdac5, Heatr4, Hectd1, Hepacam2, Herc6, Hexim1, Hey1 (PMID 32109520)
- Hipk2, Hipk4, Hist3h2ba, Hlx, Hmbox1, Hmcn1, Hmgxb3, Hmx2, Homez, Hp, Hpgd, Hpse, Hrct1, Hsd11b1, Hsd3b7, Hspa13, Hspbap1, Iars2, Icmt, Ifrd1, Ift70b, Ihh, Ikbkg, Il18rap, Il1a, Il1r1, Il1r2, Il1rl1, Il23a, Il3ra, Il6st, Impg1, Impg2, Inpp4a, Inpp5b, Inpp5j, Inpp5k, Insr, Ints6, Ints8, Ip6k2, Ipp, Drc10, Iqgap1, Iqub, Irf6, Irf8, Irx6, Itga4, Itm2c, Itsn1, Izumo1r, Jaml, Jph4, Kansl2, Kat6a, Kcne1, Kcnh2, Kcnh6, Kcnj15, Kcnk13, Kcnk16, Kcnk7, Kcnn4, Kcnu1, Kdm6a, Kiaa1755, 2510039O18Rikl, Kif17, Kif19, Kif27, Kif5a, Kirrel2, Kit, Klc3, Klf2, Klf4, Klhdc8a, Klhdc8b, Klhl11, Klhl33, Klhl36, Klhl38, Klhl40, Klhl9, Klrk1, Kpna3, Kras, Krt17, Krt26, Krt42, Krt7, Krt75, Lacc1, Lama2, Lama5, Lamp2, Lamtor4, Lamtor5, Lancl2, Large2, Larp1, Larp4b, Lats1, Lcn12, Lcp2, Ldlrad1, Ldlrad4, Leng1, Lgr4, Lhfpl5, Lilra5, Lin7c, Lmbrd2, Lmntd1, Loxl4, Lpar6, Lrba, Lrp1, Lrp6, Lrrc2, Lrrc29, Lrrc36, Lrrc56, Lrrc57, Lrrc8c, Lsm10, Lsm11, Ly6g6e, Lypla2, Lysmd1, Lysmd4, Maff, Magel2, Mall, Mamdc4, Man1a2, Map10, Map2k7, Mapk15, Mapk8ip2, Mapkapk2, Mapkapk3, Marchf2, Marchf6, Mast1, Mbnl2, Mbtd1, Mcemp1, Mecom (PMID 32109520)
- Med1, Med13, Med14, Mef2d, Megf10, Megf11, Mei1, Meis3, Meox1, Meox2, Mest, Met, Mfsd1, Slc60a2b, Mfsd8, Mga, Mgst3, Mib1, Minar2, Mis12, Mkx, Mllt10, Mmp8, Mmrn1, Morn4, Mpdu1, Mphosph10, Mrc1, Mrpl57, Mrpl9, Ms4a2, Mt3, Mtdh, Mtm1, Mtrr, Muc4, Mustn1, Mxd1, Mxd4, Mxi1, Mxra7, Myct1, Myd88, Myh6, Mylip, Myo19, Myo1b, Myo5a, Myof, N4bp2l1, Napsa, Narf, Nav1, Nceh1, Ncf4, Ncoa2, Ncoa3, Ncstn, Ndn, Ndrg4, Ndufs5, Nefh, Neurl1, Neurod4, Nfam1, Nfatc3, Nfatc4, Nhlh1, Nhlh2, Nhlrc3, Niban3, Nipbl, Nkap, Nkd1, Nkx2-3, Nlrc5, Nme3, Npm1, Nptxr, Nr0b1, Nr2c2, Nr4a2, Nradd, Nrbp2, Nrgn, Nrp1, Nrtn, Ntn4, Ntrk3, Nuak2, Nufip2, Nufip2-ps1, Nup153, Nup50, Nup62cl, Nxnl2, Nyap1, Nynrin, Ociad2, Odf2, Odr4, Ogdh, Ogfod3, Optc, Orai2, Osbpl2, Otogl, P2ry12, P2ry13, P2ry2, Pacc1, Pacsin1, Pafah1b3, Pagr1, Pam, Pamr1, Parm1, Paxx, Pbrm1, Pcdhb8, Pcgf3, Pdcl2, Pde6c, Pde6g, Pdk2, Pdp2, Pdpk1, Pdxdc1, Pdyn, Pdzd7, Pdzk1ip1, Pdzrn4, Peak1, Peli3, Pex6, Pgap3, Pgbd5, Pglyrp1, Pgr15l, Pgrmc2, Phactr4, Pheta2, Phf3, Phf7, Phyhd1, Pigh, Pigs, Pik3cd, Pik3cg, Pik3ip1 (PMID 32109520)
- Pink1, Pirt, Pkhd1l1, Pla2g2c, Pla2g2f, Pla2g5, Plaat1, Plagl2, Plcb2, Plch2, Plekhb1, Plekhg5, Pllp, Plpp2, Plpp4, Plppr3, Plvap, Pnoc, Podnl1, Podxl2, Polr1b, Polr1f, Polr2a, Postn, Ppargc1b, Ppat, Ppfia3, Ppia, Ppp2r5b, Prdm1, Prex1, Prg4, Prpf4b, Prph, Prr15, Prrg2, Prx, Prxl2c, Psen1, Psrc1, Pstpip2, Ptcra, Ptger2, Ptgs1, Ptp4a2, Ptpn5, Ptprc, Ptprn2, Pttg1ip, Pxdn, Qsox1, Rab25, Rab26, Rab39a, Rab3gap1, Rab40b, Rab8b, Rag1, Ralgds, Rapgef5, Rasgrf1, Rassf5, Rassf6, Rassf9, Rb1, Rbbp4, Rbbp9, Rbm20, Rbm27, Rbpjl, Rc3h1, Rdh14, Reln, Rem2, Reps2, Resp18, Rest, Ret, Retnlg, Rftn2, Rgl1, Rgmb, Rgs16, Rgs20, Rgs22, Rgsl1, Rhbdl2, Rhbdl3, Rhof, Rhov, Rhpn2, Rictor, Rilpl2, Rimbp2, Ripk4, Rmi1, Rmnd5a, Rnf145, Rnf208, Rnf222, Rnf38, Robo1, Rps6kl1, Rreb1, Rrn3, Rsph14, Rsph9, Rsrp1, Rtl9, Rtn1, Rubcnl, Rundc3a, Rwdd2b, Rybp, Ryr2, S100a1, S100a11, S100a6, S100a8, S100a9, Sacs, Samd11, Samsn1, Sat2, Satb1, Satb2, Sbk2, Scg5, Scml4, Scn1b, Scn3b, Scrn1, Scube2, Sdc2, Sec23a, Secisbp2l, Selplg, Sema3b, Sema4f, Sema4g, Sema6a, Sema6b, Septin11, Serinc1, Serinc2, Serinc3, Serping1, Sertad2, Sft2d2, Sgk3 (PMID 32109520)
- Sgpp1, Sh3bgr, Sh3d19, Sh3glb2, Shd, Shisa7, Siae, Siglec1, Six1, Six3, Six4, Six6, Slamf7, Slamf8, Slc10a6, Slc12a5, Slc12a6, Slc12a9, Slc14a1, Slc15a3, Slc17a7, Slc1a4, Slc1a7, Slc22a18, Slc23a4, Slc24a1, Slc25a26, Slc25a36, Slc25a42, Slc25a43, Slc25a45, Slc27a2, Slc29a4, Slc35e2b, Slc35g2, Slc38a2, Slc40a1, Slc8a2, Slc9a3, Slco2b1, Slfn5, Slitrk6, Smcr8, Smim22, Smim26, Smim29, Smurf2, Snai3, Sncg, Sned1, Snn, Snrk, Snx21, Socs3, Sod3, Son, Sowahb, Sox14, Sox18, Sox7, Sp3, Spag17, Spag8, Spint1, Spint2, Spns1, Spns2, Spock1, Spon2, Spty2d1, Srpk3, Ssb, Ssh2, Ssh3, Sstr1, Sstr2, Stambp, Stap2, Stc1, Stfa3, Stk32a, Stk38l, Stmn3, Stmn4, Strn, Sts, Styxl1, Sult4a1, Sumf1, Sumo2, Sumo4, Susd4, Swt1, Sync, Synj1, Synj2bp, Synpo, Syt15, Syt17, Sytl3, Tab2, Tab3, Tac1, Taf7, Tafa5, Tagln2, Tbata, Tbc1d17, Tbc1d24, Tbk1, Tbx6, Tcam1, Tcf12, Tcf15, Tcf21, Tcp11l2, Tecpr2, Tekt2, Tep1, Tet3, Tfcp2l1, Tfec, Tfr2, Tgfb2, Tgoln2, Thap6, Thbs4, Thrb, Thsd1, Tll2, Tlr12, Tlr5, Tlr7, Tlr8, Tm4sf1, Tmbim1, Tmc4, Tmco1, Tmed10, Tmem102, Tmem106b, Tmem109, Tmem154, Tmem170a, Tmem184b, Tmem229a, Tmem231, Tmem245, Tmem42, Tmem67 (PMID 32109520)
- Tmie, Tmprss12, Tmprss2, Tmprss6, Tmprss7, Tmt1a, Tmx3, Tnfaip8l3, Tnfrsf25, Tnfsf8, Tns3, Tob2, Tor3a, Tprn, Trib1, Trim11, Trim17, Trim21, Trim68, Trmt13, Trpc1, Tspan1, Tspan3, Tspan6, Tspy26, Tssk1b, Ttc34, Ttc39c, Ttll3, Ttll4, Ttll9, Tub, Tubg2, Tug1, Txnip, Tyrp1, Uap1l1, Ube2d1, Ubn2, Ubr1, Ubr3, Ubxn10, Ubxn2b, Ubxn6, Ugt2a3, Ugt2b34l1, Unc5b, Use1, Usf3, Usp25, Usp45, Utp6, Vars2, Vcpip1, Vgf, Vps13c, Vps37d, Vps4b, Vstm2l, Vtcn1, Vwa5b2, Vwa7, Vwce, Washc4, Wdfy3, Wdr20, Wdr45, Wdr49, Wdr53, Wdr73, Wdr83, Wdr97, Wdsub1, Wnt5b, Wnt9a, Wrnip1, Xrn1, Yipf6, Yod1, Ythdf2, Zbtb1, Zbtb11, Zbtb16, Zcchc14, Zdhhc12, Zdhhc22, Zdhhc8, Zfp113, Zfp13, Zbtb35, Zfp148, Zfp236, Zfp260, Zfp322a, Zfp35, Zfp365, Zfp445, Zfp46, Zfp462, Zfp518b, Zfp524, Zfp563, Zfp638, Zfp78, Zfp799, Zfp9, Zfp949, Zfyve28, Zhx3, Zmat1, Zmynd10, Zmynd12, Znf354b, Znf660, Znf750, Zrsr2-ps1, ZSCAN29, Zswim6 (PMID 32109520)
- Abca2, Abcc9, Abhd17b, Abhd5, Abi1, Abi3bp, Acadm, Acbd3, Dap, Acin1, Acly, Acp1, Acsl4, Acta1, Actn4, Adam12, Adamts3, Adamts4, Adcy3, Adgrg6, Adnp, Adra2a, Afap1l1, Afap1l2, Afg3l1, Ager, Agrn, Agtrap, Ahctf1, Ahdc1, Ahsa1, Aif1, Aifm2, Akap1, Akap11, Akap9, Akt1, Alad, Alcam, Alkbh5, Alox5ap, Amd1, Anapc5, Ankrd11, Ankrd12, Ankrd13a, Ankrd50, Ano6, Antxr1, Ap1b1, Ap2a2, Ap2m1, Ap4s1, Apcdd1, Aplnr, Apold1, Aqp5, Aqr, Arf6, Arhgap11a, Arhgap25, Arhgap29, Arhgap31, Arhgap4, Arhgap5, Arhgef25, Arid1a, Arid1b, Arid3a, Arid4a, Ark2n, Arl2, Arl3, Arl6ip1, Arl6ip5, Arl8b, Arpc3, Arpp21, Ash1l, Aspm, Atad2, Atad2b, Ate1, Atf1, Atf4, Atf7ip, Atl2, Atm, Atp11a, Atp11b, Atp1a1, Atp1b2, mt-Atp6, Atp6ap2, Atp6v1b2, Atxn2l, Bace2, Bag2, Bag5, Baz1b, Bcap29, Bcl10, Bcl6b, Bcr, Bloc1s1, Bltp1, Bltp3b, Brd2, Brd8, Btbd1, Btd, C1d, C1qtnf2, C7, Cab39, Cacna1a, Cacna2d1, Calhm6, Camk2n1, Cap1, Cavin2, Cbx3, Cbx6, Ccdc12, Ccdc184, Ccdc25, Ccdc47, Ccdc80, Ccdc88a, Ccdc88b, Ccl24, Ccl3, Ccng2, Ccnt2, Ccnyl1, Ccr1, Cct6a, Cd200, Cd244, Cd248, Cd276, Cd2ap, Cd300c2l1, Cd69, Cd83, Cd96, Cdc14a, Cdc42bpb, Cdca8, Cdh11, Cdk11b (PMID 34747641)
- Cdk12, Cdk16, Cdk17, Cdk2ap1, Cdk5rap2, Cdk9, Ceacam3, Ceacam4, Cenpn, Cept1, Cert1, Chchd1, Chd2, Chd3, Chd4, Chd6, Chd8, Chit1, Chmp4c, Chn1, Chp1, Cilk1, Cilp, Cisd2, Ckap5, Cks1b, Cldnd1, Clec1a, Clec4a2, Clec4a3, Clec7a, Clptm1l, Clstn1, Cltb, Cltc, Cmtm3, Cnot1, Cnot8, Cnpy3, Col4a2, Col4a5, Col6a4, Col8a1, Col8a2, Commd2, Cop1, Cops6, mt-Co2, Cp, Cped1, Cpne1, Cpox, Cpsf6, Crabp1, Crebbp, Creld1, Csdc2, Cspg4, Csrp1, Cts7l1, Ctsc, Ctsk, Ctsq, Cttn, Cttnbp2nl, Cul3, Cxcl13, Cxxc5, Cyld, Cyp2d1, Cyp7b1, Cyyr1, Daam1, Dab2ip, Dbnl, Dchs1, Dctn1, Dctn5, Ddi2, Ddr1, Ddr2, Ddx17, Ddx24, Ddx3x, Ddx46, Ddx6, Dennd2a, Dennd2b, Depdc1, Desi2, Dgke, Dhrs7, Dhx15, Dhx36, Diaph1, Diaph3, Dido1, Dio2, Dkk2, Dlc1, Dmac1, Dnaja2, Dnajc1, Dnajc9, Dnmt1, Dock6, Dock7, Dop1a, Doxl1, Dpagt1, Dpf2, Dpy19l3, Dram1, Drosha, Dse, Dstn, Dusp14, Dusp22, Dusp6, Dync1i2, Dynlrb1, Dysf, Ebag9, Ebf1, Eci3, Ecpas, Edc4, Edil3, Eed, Efcab14, Efnb1, Egflam, Ehd4, Eif3a, Eif3h, Eif3m, Eif4ebp2, Eif4g1, Eif5b, Elovl1, Emd, Ep400, Ephb1, Ephb4, Eps8, Erap1, Erbin, Ermp1, Esd, Evl (PMID 34747641)
- Exo5, Exoc3l1, Ezh2, Fads1, Faf2, Fam110d, Fam117b, Fam13b, Fam193a, Fam204a, Fam76b, Fam89b, Fam91a1, Far1, Fchsd2, Fen1, Fes, Fgd2, Fgd5, Fgfr1op2, Flrt2, Fnbp4, Foxc1, Foxn3, Foxs1, Fthl17a, Fubp3, Fuca2, Fzd1, G3bp1, Galnt11, Galnt15, Galnt7, Gapvd1, Gas2l3, Gbp2, Gcnt2, Gfra3, Gimap7, Gimap8, Gjc1, Glb1, Gls, Gmpr2, Gna13, Golga4, Golgb1, Golim4, Golph3, Gon4l, Gpd2, Gpr183, Gpr4, Gprc5a, Gsdmd, Gtf2i, Gucy1a1, Gucy1a2, Gzmc, Gzmm, H3f3a, Hacd3, Hadha, Hat1, Hdgf, Hdlbp, Heg1, Hiat1-ps1, Hibadh, Higd1b, Higd2a, Hip1, Hipk1, Hmg20a, Hmgb2, Hmgn3, Hnrnpd, Hnrnph1, Hnrnpl, Hnrnpul1, Hnrnpul2, Hoxb7, Hprt1, Hrc, Hs6st1, Hspa12b, Htra4, Hyal2, Iah1, Ifi30, Ifi44, Ifnar2, Ifngr2, Ift74, Igfbp2, IGHM, Igsf3, Il13ra1, Il17ra, Ilk, Ilkap, Imp3, Inhba, Inka2, Inpp5a, Iqgap3, Irag1, Irf3, Isca1, Islr, Ist1, Itfg1, Itga6, Itga7, Itgb3, Itgb3bp, Itih3, Itpr1, Ivd, Ivns1abp, Iws1, Jak1, Jak2, Jup, Kcnk3, Kdelr3, Kdm2a, Kdm5b, Khdc4, Khdrbs1, Kiaa0930, Kif15, Kif1b, Kif4a, Kifap3, Klhl20, Klrd1, Kmt2a, Knl1, Kpnb1, Ktn1, Lactb, Lamb1, Lat, Ldb2, Ldhb, Leng8, Lepr, Lima1, Lman1 (PMID 34747641)

Compound: Tetrachlorodibenzodioxin (MeSH D013749)
